probable glucose-6-phosphate dehydrogenase (PA5439)

Organism: Pseudomonas aeruginosa PAO1
Location: Cytoplasmic
General function: glucose metabolic process, oxidation-reduction process
Specific function: glucose-6-phosphate dehydrogenase activity, NADP binding